Curated chemical-gene interactions, Comparative Toxicogenomics Database
Organism: Oryzias latipes

The compound results in increased activity of protein:
- ESR1 (PMID 26916392)

Compound: bis(4-oxyphenyl)sulfide (MeSH C069693)
